Organisms with evidence: Vitis vinifera, Solanum lycopersicum, Petunia x hybrida, Rosa hybrid cultivar, Rosales
Source: PlantCyc 17.0

Steps:
1. L-phenylalanine + H+ => 2-phenylethylamine + CO2 (EC 4.1.1.28, 4.1.1.53)
   enzyme: aromatic amino acid decarboxylase [Solanum lycopersicum], encoded by AADC1B; evidence: PMID 16698923. Note: A cDNA clone was isolated from tomato fruits. The cDNA was recombinantly expressed in E.coli and the molecular weight of the protein was calculated to be 53.0 kDa. The protein was shown to catalyze the conversion of phenylalanine to phenylethylamine. The protein was constitutively expressed in tomato plants and overexpresion showed increase in higher emission of 2-phenylethanol. AADC1B is homologous to AADC1A and is located on chromosome 8 indicating that they may be the result of a duplication event.
   enzyme: aromatic amino acid decarboxylase [Solanum lycopersicum], encoded by AADC1A; evidence: PMID 16698923. Note: A cDNA clone was isolated from tomato fruits. The cDNA was recombinantly expressed in E.coli and the molecular weight of the protein was calculated to be 53.1 kDa. The protein was shown to catalyze the conversion of phenylalanine to phenylethylamine. The protein was consitutively expressed in tomato plants and overexpression produced higher emission of 2-phenylethanol. AADC1A is homologous to AADC1B and is located on chromosome 8 indicating that they may be the result of a duplication event.
   enzyme: phenylalanine decarboxylase [Solanum lycopersicum], encoded by AADC2; evidence: PMID 16698923. Note: A cDNA clone was isolated from tomato fruits. The cDNA was recombinantly expressed in E.coli and the molecular weight of the protein was calculated to be 52.3 kDa. The protein was shown to catalyze the conversion of phenylalanine to phenylethylamine. This protein is distinct from the other two homologous AADC's of tomato. It is predominantly expressed in vegetative tissue while the AADC1A and AADC1B are expressed in fruit tissues.
2. 2-phenylethylamine + dioxygen + H2O => phenylacetaldehyde + ammonium + hydrogen peroxide (EC 1.4.3.21, 1.4.3.4)
   enzyme: monoamine oxidase [Solanum lycopersicum], encoded by MAO; evidence: PMID 17928708. Note: In Solanum lycopersicum, the conversion of 2-phenylethylamine to phenylacetaldehyde is suggested to be catalyzed by a monoamine oxidase but the isolation and characterization of the enzyme remains to be done.
3. H+ + L-phenylalanine + dioxygen + H2O => phenylacetaldehyde + ammonium + hydrogen peroxide + CO2 (EC 4.1.1.109)
   enzyme: phenylacetaldehyde synthase [Rosa hybrid cultivar], encoded by PAAS; evidence: PMID 16766535. Note: A cDNA clone was isolated from rose coralla limbs. The cDNA was recombinantly expressed in E.coli and the molecular weight of the protein was determined at 57.0 kDa. The protein is PLP-dependent amino acid decarboxylase. The native moelcular weight of the protein was determined at ~250kDa suggesting a homotetrameric containing identical 57 kDa subunits. The protein is a bifunctional enzyme that catalyzes the effecient coupling of phenylalanine decarboxylation to oxidation. Phenylacetaldehyde, CO2, ammonia and hydrogen peroxide is generated in stoichometric amounts
   enzyme: phenylacetaldehyde synthase [Petunia x hybrida], encoded by PAAS; evidence: PMID 16766535. Note: A cDNA clone was isolated from petunia coralla limbs. The cDNA was recombinantly expressed in E.coli and the molecular weight of the protein was determined at 57.0 kDa. The protein is PLP-dependent amino acid decarboxylase. The native moelcular weight of the protein was determined at ~250kDa suggesting a homotetrameric containing identical 57 kDa subunits. The protein is a bifunctional enzyme that catalyzes the effecient coupling of phenylalanine decarboxylation to oxidation. Phenylacetaldehyde, Co2, ammonia and hydrogen peroxide is generated in stoichometric amounts
   enzyme: PLP-dependent decarboxylase [Rosa hybrid cultivar], encoded by AADC; evidence: PMID 17928708. Note: A cDNA clone was isolated from rose petals. The cDNA was recombinantly expresed in E.coli and the molecular weight of the protein was determined at 56.4 kDa. The protein was shown to catalyze the conversion of phenylalanine to phenylacetaldehyde along with ammonia, with the retention of α-hydrogen atom. AADC is a PLP-dependent decarboxylase.
4. phenylacetaldehyde + NADPH + H+ => 2-phenylethanol + NADP+ (EC 1.1.1)
   enzyme: phenylacetaldehyde reductase [Solanum lycopersicum], encoded by LePAR2; evidence: PMID 17644147. Note: A cDNA clone was isolated from tomato (Solanum lycopersicum). The cDNA was recombinantly expressed in E.coli and the molecular weight of the protein was calculated to be 35.4 kDa. The protein was shown in vitro to catalyze the conversion of phenylacetaldehyde to 2-phenylethanol. LePAR2 has equal affinity for phenyacetaldehyde, benzaldehyde and cinnamaldehyde substrates. LePAR2 is equally expressed in all tissues of the tomato plant but strongest in flower buds. When LePAR2 was constitutively expressed in Petunia, the transgenic plant changes its usual volatile pattern of the wild type from low phenylethanol and high phenylacetaldehyde to high phenylethanol and low phenylacetaldehyde confirming the molecular function of the corresponding phenylacetaldehyde reductase in vivo.
   enzyme: phenylacetaldehyde reductase [Solanum lycopersicum], encoded by LePAR1; evidence: PMID 17644147. Note: A cDNA clone was isolated from tomato (Solanum lycopersicum cv. M82). The cDNA was recombinantly expressed in E.coli and the molecular weight of the protein was calculated to be 35.9 kDa. The protein was shown in vitro to catalyze the conversion of phenylacetaldehyde to 2-phenylethanol. LePAR1 strongly prefers 2-pentacetaldehyde to benzaldehyde and cinnamaaldehyde. LePAR1 was equally expressed in all parts of the tomato plant but highest in flower buds. The protein, when constitutively expressed in Petunia, showed increase in 2-phenylethanol and lower levels of 2-phenylacetaldehyde, a ratio which is usually converse in wild type Petunia.
   enzyme: PAR [Rosa x damascena], encoded by AB426519
   follows step 2
5. H+ + phenylacetaldehyde + NADH <=> 2-phenylethanol + NAD+ (EC 1.1.1.1)
   enzyme: phenylacetaldehyde reductase [Rosa hybrid cultivar], encoded by PAR; evidence: PMID 17928708. Note: A cDNA clone was isolated from rose flower petals. The cDNA was recombinantly expressed in E.coli and the molecular weight of the protein was determined at 56.5 kDa. The protein was shown to catalyze the conversion of phenylacetaldehyde to 2-phenylethanol in the prescence of NADPH or NADP.
   follows step 3, 2

Genes (10): AADC1B, AADC1A, AADC2, MAO, PAAS, AADC, LePAR2, LePAR1, AB426519, PAR

The pathway described above is: phenylethanol biosynthesis

Identifier: PWY-5751
Pathway class: Phenylpropanoid Derivative Biosynthesis; Aromatic Compound Biosynthesis
References: PMID 22071134, 21794883, 16469917, 16698923, 16766535

Summary:
Plant volatiles serve many functions including contributing to aroma, flavor and scents of plant parts [PMID 16469917]. They are produced in the terminal branches of primary metabolism and a single reaction and enzyme can convert a primary metabolite into a volatile compound. Phenylacetaldehyde and 2-phenylethanol are aroma volatiles derived from phenylalanine [PMID 16698923]. Both compounds have pleasent fruity, floral smells and are major contributors in the scent in many flowers. They are also powerful insect attractants and each attract different sets of pollinating and predatory insects. In tomato these compounds are a major influence on the fruits flavor. Despite the multiple roles these compounds play, little is known about their biosynthesis in plants. In yeast, 2-phenylethanol is produced from phenylalanine via phenylpyruvate and 2-phenylacetaldehyde. In petunia and tomato the biosynthesis of 2-phenylethanol appears to evolved into distinct pathways. The tomato enzymes catalyze the simple conversion of phenylalanine to phenylethylamine, whereas the petunia enzyme is a complex one and catalyzes the efficient coupling of phenylalanine decarboxylation to oxidation and generates phenylacetaldehyde, ammonia, hydrogen peroxide and CO2 in stoichometric amounts [PMID 16766535].
